Cellular model summarizing potential mechanism of cucumber resistance to B
Redox Status, JA and ET Signaling Pathway Regulating Responses to Botrytis cinerea Infection Between the Resistant Cucumber Genotype and Its Susceptible Mutant. Yuting Yang, et al. Front Plant Sci. 2020;11:559070. PMC7546314, F8

Cellular model summarizing potential mechanism of cucumber resistance to B. cinerea. Red represented the higher level of gene expression and much accumulation of content; Green represented the less accumulation of content. Orange represented the lower level of gene expression.

Text mining of the figure suggests these Homo sapiens genes: LOX, ERF, MYC
